PMAIP1: innate immunity interactions
Curated in InnateDB. Organism: Homo sapiens.

- PMAIP1 interacts with CREB1 (physical association; PMAIP1 dna). electrophoretic mobility supershift assay, epithelial cell, breast adenocarcinoma cell line, PMID 16832344
- PMAIP1 interacts with IRF3 (physical association; PMAIP1 dna). chromatin immunoprecipitation assays, epithelial cell, connective tissue, PMID 19152337; electrophoretic mobility supershift assay, epithelial cell, breast adenocarcinoma cell line, PMID 16832344
- PMAIP1 interacts with IRF7 (physical association; IRF7 dna, PMAIP1 dna). electrophoretic mobility supershift assay, epithelial cell, breast adenocarcinoma cell line, PMID 16832344
- PMAIP1 interacts with POLR2F (transcriptional regulation; PMAIP1 dna). chromatin immunoprecipitation assay, lymphocyte, Burkitt lymphoma cell line, PMID 23994473